Nef mediated downregulation of MHC class I complex cell surface expression
Signed pathway graph from Reactome. Organism: Homo sapiens.
Genes (1): PACS1

- AP-1 Complex is a complex of Nef:class I MHC complex:Ap-1:PACS-1 Complex
- Nef:class I MHC complex is a complex of class I MHC complex, myristoylated Nef Protein (numerous variants)
- Nef:class I MHC complex:Ap-1:PACS-1 Complex is a complex of PACS1, AP-1 Complex, Nef:class I MHC complex
- Nef:class I MHC complex:Ap-1:PACS-1 Complex activates or gives rise to (+) Nef:class I MHC complex:Ap-1:PACS-1 Complex
- myristoylated Nef Protein (numerous variants) is released or formed from Nef:class I MHC complex:Ap-1:PACS-1 Complex
- PACS1 is released or formed from Nef:class I MHC complex:Ap-1:PACS-1 Complex